Ortholog: chromosome partition protein MukF
KEGG ortholog K03633
Symbol: mukF

## Functional classification
  KEGG Orthology (KO) > Brite Hierarchies > Protein families: genetic information processing > Chromosome and associated proteins
  Chromosome and associated proteins > Prokaryotic type > Chromosome partitioning proteins > MukBEF complex

## Genes in model organisms
  Escherichia coli K-12 MG1655: mukF

## Cross-references
  COG: COG3006

## References
  Yamanaka K et al. Identification of two new genes, mukE and mukF, involved in chromosome partitioning in Escherichia coli. Mol Gen Genet 250:241-51 (1996) PMID:8602138
